ZNF428 (zinc finger protein 428)
Signalling relations curated in SPIKE. Organism: Homo sapiens.

Upstream: ATM regulates (effect not stated) ZNF428 by phosphorylation. Homolog of Mice gene Zfp428 ID 232969 [Matsuoka 2007, PMID 17525332]